 (BioModels BIOMD0000001086): Reactions with no subsystem (part 2 of 3)
Organism: an unnamed organism
444 reactions and 318 genes.

121. Phosphopentomutase 2 (deoxyribose) (PPM2), EC 5.4.2.7
   2-Deoxy-D-ribose 1-phosphate <-> 2-Deoxy-D-ribose 5-phosphate  (cytosol)
   Genes: SK141_RS05200

122. Deoxyribose-phosphate aldolase (DRPA), EC 4.1.2.4
   2-Deoxy-D-ribose 5-phosphate -> Acetaldehyde + Glyceraldehyde 3-phosphate  (cytosol)
   Genes: SK141_RS03200

123. Alcohol dehydrogenase (ethanol) (ALCD2x), EC 1.1.1.1, 1.1.1.71
   Ethanol + NAD+ <-> Acetaldehyde + H+ + NADH  (cytosol)
   Genes: SK141_RS02400 or SK141_RS07005 or SK141_RS00880

124. Acetaldehyde dehydrogenase (acetylating) (ACALD), EC 1.2.1.10
   Acetaldehyde + CoA + NAD+ <-> Acetyl-CoA + H+ + NADH  (cytosol)
   Genes: SK141_RS00880

125. Hydroxymethylglutaryl CoA synthase (HMGCOAS), EC 2.3.3.10
   Acetoacetyl-CoA + Acetyl-CoA + H2O -> CoA + H+ + Hydroxymethylglutaryl CoA  (cytosol)
   Genes: SK141_RS07565

126. Hydroxymethylglutaryl CoA reductase (HMGCOAR), EC 1.1.1.34
   2 H+ + Hydroxymethylglutaryl CoA + 2 NADPH -> CoA + R Mevalonate + 2 NADP+  (cytosol)
   Genes: SK141_RS07560

127. Mevalonate kinase  atp (MEVK1), EC 2.7.1.36
   ATP + R Mevalonate -> R 5 Phosphomevalonate + ADP + H+  (cytosol)
   Genes: SK141_RS07965

128. Phosphomevalonate kinase (PMEVK), EC 2.7.4.2
   R 5 Phosphomevalonate + ATP -> R 5 Diphosphomevalonate + ADP  (cytosol)
   Genes: SK141_RS07955

129. Diphosphomevalonate decarboxylase (DPMVD), EC 4.1.1.33
   R 5 Diphosphomevalonate + ATP -> ADP + CO2 + Isopentenyl diphosphate + Phosphate  (cytosol)
   Genes: SK141_RS07960

130. Isopentenyl-diphosphate D-isomerase (IPDDI), EC 5.3.3.2
   Isopentenyl diphosphate <-> Dimethylallyl diphosphate  (cytosol)
   Genes: SK141_RS07950

131. Dimethylallyltranstransferase (DMATT), EC 2.5.1.1
   Dimethylallyl diphosphate + Isopentenyl diphosphate -> Geranyl diphosphate + Diphosphate  (cytosol)
   Genes: SK141_RS03410

132. Geranyltranstransferase (GRTT), EC 2.5.1.10
   Geranyl diphosphate + Isopentenyl diphosphate -> Farnesyl diphosphate + Diphosphate  (cytosol)
   Genes: SK141_RS03410

133. Undecaprenyl diphosphate synthase (UDCPDPS), EC 2.5.1, 2.5.1.31, 2.5.1.
   Farnesyl diphosphate + 8 Isopentenyl diphosphate -> 8 Diphosphate + Undecaprenyl diphosphate  (cytosol)
   Genes: SK141_RS08385

134. Undecaprenyl-diphosphatase (UDCPDP)
   H2O + Undecaprenyl diphosphate -> H+ + Phosphate + Undecaprenyl phosphate  (cytosol)
   Genes: SK141_RS08080

135. Phospho N acetylmuramoyl pentapeptide transferase alpha glutamate (PAPPT1), EC 2.7.8.13
   UDP-N-acetylmuramoyl-L-alanyl-D-glutamyl-L-lysyl-D-alanyl-D-alanine + Undecaprenyl phosphate -> Undecaprenyl-diphospho-N-acetylmuramoyl-L-alanyl-D-glutamyl-L-lysyl-D-alanyl-D-alanine + UMP  (cytosol)
   Genes: SK141_RS01405

136. UDP N acetylglucosamine N acetylmuramyl pentapeptide pyrophosphoryl undecaprenol N acetylglucosamine transferase (UAGPT1), EC 2.4.1.227
   Undecaprenyl-diphospho-N-acetylmuramoyl-L-alanyl-D-glutamyl-L-lysyl-D-alanyl-D-alanine + UDP-N-acetyl-D-glucosamine -> H+ + Undecaprenyl-diphospho-N-acetylmuramoyl-(N-acetylglucosamine)-L-alanyl-D-glutamyl-L-lysyl-D-alanyl-D-alanine + UDP  (cytosol)
   Genes: SK141_RS02065

137. Peptidoglycan glycosyltransferase (PGGT2)
   Undecaprenyl-diphospho-N-acetylmuramoyl-(N-acetylglucosamine)-L-alanyl-D-glutamyl-L-lysyl-D-alanyl-D-alanine -> Peptidoglycan + Undecaprenyl diphosphate  (cytosol)
   Genes: SK141_RS06535

138. Uracil phosphoribosyltransferase (UPPRT), EC 2.4.2.9
   5-Phospho-alpha-D-ribose 1-diphosphate + Uracil <-> Diphosphate + UMP  (cytosol)
   Genes: SK141_RS02230 or SK141_RS05645

139. UMP kinase (UMPK), EC 2.7.4.14, 2.7.4.22, 2.7.4.4
   ATP + UMP <-> ADP + UDP  (cytosol)
   Genes: SK141_RS05390

140. 5'-nucleotidase (UMP) (NTD2), EC 3.1.3.5
   H2O + UMP -> Phosphate + Uridine  (cytosol)
   Genes: SK141_RS09110

141. Pyrimidine-nucleoside phosphorylase (uracil) (PYNP2r), EC 2.4.2.2, 2.4.2.3
   Phosphate + Uridine <-> Alpha-D-Ribose 1-phosphate + Uracil  (cytosol)
   Genes: SK141_RS03195 or SK141_RS00395 or SK141_RS07485

142. Purine-nucleoside phosphorylase (Guanosine) (PUNP3), EC 2.4.2.1, 2.4.2.15
   Guanosine + Phosphate <-> Guanine + Alpha-D-Ribose 1-phosphate  (cytosol)
   Genes: SK141_RS05185 or SK141_RS05190

143. Guanine phosphoribosyltransferase (GUAPRT), EC 2.4.2.22, 2.4.2.7, 2.4.2.8
   Guanine + 5-Phospho-alpha-D-ribose 1-diphosphate -> GMP + Diphosphate  (cytosol)
   Genes: SK141_RS00045

144. Guanylate kinase (GMP:ATP) (GK1), EC 2.7.4.8
   ATP + GMP -> ADP + GDP  (cytosol)
   Genes: SK141_RS07610

145. Guanylate kinase  GMPdATP (GK2), EC 2.7.4.8
   DATP + GMP -> DADP + GDP  (cytosol)
   Genes: SK141_RS07610

146. Nucleoside-diphosphate kinase (ATP:dADP) (NDPK8), EC 2.7.4.6
   ATP + DADP <-> ADP + DATP  (cytosol)
   Genes: SK141_RS08300

147. Deoxyadenylate kinase (DADK), EC 2.7.4.11, 2.7.4.13, 2.7.4.3
   ATP + DAMP <-> ADP + DADP  (cytosol)
   Genes: SK141_RS08495

148. GMP reductase (GMPR), EC 1.7.1.7
   GMP + 2 H+ + NADPH -> IMP + NADP+ + Ammonium  (cytosol)
   Genes: SK141_RS03515

149. IMP dehydrogenase (IMPD), EC 1.1.1.205
   H2O + IMP + NAD+ -> H+ + NADH + Xanthosine 5'-phosphate  (cytosol)
   Genes: SK141_RS09460

150. GMP synthase (GMPS2), EC 6.3.5.2
   ATP + L-Glutamine + H2O + Xanthosine 5'-phosphate -> AMP + L-Glutamate + GMP + 2 H+ + Diphosphate  (cytosol)
   Genes: SK141_RS04935

151. Glutamate dehydrogenase  NAD (GLUDxi), EC 1.4.1.2, 1.4.1.3, 1.4.1.4
   L-Glutamate + H2O + NAD+ -> 2-Oxoglutarate + H+ + NADH + Ammonium  (cytosol)
   Genes: SK141_RS03015

152. Glutamate synthase (NADPH) (GLUSy), EC 1.4.1.13
   2-Oxoglutarate + L-Glutamine + H+ + NADPH -> 2 L-Glutamate + NADP+  (cytosol)
   Genes: SK141_RS08750 or SK141_RS06120 or SK141_RS06955

153. Isoleucine transaminase (ILETA), EC 2.6.1.42
   2-Oxoglutarate + L-Isoleucine <-> (S)-3-Methyl-2-oxopentanoate + L-Glutamate  (cytosol)
   Genes: SK141_RS03265

154. Leucine transaminase (LEUTA), EC 2.6.1.42, 2.6.1.6, 2.6.1.67
   2-Oxoglutarate + L-Leucine <-> 4-Methyl-2-oxopentanoate + L-Glutamate  (cytosol)
   Genes: SK141_RS03265

155. Valine transaminase (VALTA), EC 2.6.1.42, 2.6.1.6
   2-Oxoglutarate + L-Valine <-> 3-Methyl-2-oxobutanoate + L-Glutamate  (cytosol)
   Genes: SK141_RS03265

156. 2-isopropylmalate synthase (IPPS), EC 2.3.3.13
   3-Methyl-2-oxobutanoate + Acetyl-CoA + H2O -> 3-Carboxy-3-hydroxy-4-methylpentanoate + CoA + H+  (cytosol)
   Genes: SK141_RS09570

157. 2-isopropylmalate hydratase (IPPMIb), EC 4.2.1.33
   2-Isopropylmaleate + H2O <-> 3-Carboxy-3-hydroxy-4-methylpentanoate  (cytosol)
   Genes: SK141_RS03490 and SK141_RS03495

158. Glutamate 5-kinase (GLU5K), EC 2.7.2.11
   ATP + L-Glutamate -> ADP + L-Glutamate 5-phosphate  (cytosol)
   Genes: SK141_RS05430

159. Glutamate-5-semialdehyde dehydrogenase (G5SD), EC 1.2.1.41
   L-Glutamate 5-phosphate + H+ + NADPH -> L-Glutamate 5-semialdehyde + NADP+ + Phosphate  (cytosol)
   Genes: SK141_RS05425

160. L-glutamate 5-semialdehyde dehydratase (spontaneous) (G5SADs)
   L-Glutamate 5-semialdehyde <-> 1-Pyrroline-5-carboxylate + H2O + H+  (cytosol)

161. Pyrroline-5-carboxylate reductase (P5CR), EC 1.5.1.2
   1-Pyrroline-5-carboxylate + 2 H+ + NADPH -> NADP+ + L-Proline  (cytosol)
   Genes: SK141_RS05420

162. Aspartate transaminase (ASPTA), EC 2.6.1.1
   2-Oxoglutarate + L-Aspartate <-> L-Glutamate + Oxaloacetate  (cytosol)
   Genes: SK141_RS06085 or SK141_RS06200 or SK141_RS01115

163. Phenylalanine transaminase (PHETA1), EC 2.6.1.1, 2.6.1.5, 2.6.1.57
   2-Oxoglutarate + L-Phenylalanine <-> L-Glutamate + Phenylpyruvate  (cytosol)
   Genes: SK141_RS06085 or SK141_RS06200 or SK141_RS01115

164. Tyrosine transaminase (TYRTA), EC 2.6.1.1, 2.6.1.5, 2.6.1.57
   2-Oxoglutarate + L-Tyrosine <-> 3-(4-Hydroxyphenyl)pyruvate + L-Glutamate  (cytosol)
   Genes: SK141_RS06085 or SK141_RS06200 or SK141_RS01115

165. Glutamate racemase (GLUR), EC 5.1.1.3
   D-Glutamate <-> L-Glutamate  (cytosol)
   Genes: SK141_RS01435

166. Glutamine synthetase (GLNS), EC 6.3.1.2
   ATP + L-Glutamate + Ammonium -> ADP + L-Glutamine + H+ + Phosphate  (cytosol)
   Genes: SK141_RS01530

167. Carbamoyl-phosphate synthase (glutamine-hydrolysing) (CBPS), EC 6.3.5.5
   2 ATP + L-Glutamine + H2O + Bicarbonate -> 2 ADP + Carbamoyl phosphate + L-Glutamate + 2 H+ + Phosphate  (cytosol)
   Genes: SK141_RS05630 and SK141_RS05635

168. Aspartate carbamoyltransferase (ASPCT), EC 2.1.3.2
   L-Aspartate + Carbamoyl phosphate -> N-Carbamoyl-L-aspartate + H+ + Phosphate  (cytosol)
   Genes: SK141_RS05640

169. Dihydroorotase (DHORTS), EC 3.5.2.3
   (S)-Dihydroorotate + H2O <-> N-Carbamoyl-L-aspartate + H+  (cytosol)
   Genes: SK141_RS04225

170. E N-acetyl-L,L-diaminopimelate aminotransferase (ADAPAT), EC 2.6.1.-
   L-Glutamate + N-Acetyl-L-2-amino-6-oxopimelate <-> 2-Oxoglutarate + N6-Acetyl-LL-2,6-diaminoheptanedioate  (cytosol)
   Genes: SK141_RS00160

171. Cysteine transaminase (CYSTA), EC 2.6.1.1, 2.6.1.3
   2-Oxoglutarate + L-Cysteine -> L-Glutamate + Mercaptopyruvate  (cytosol)
   Genes: SK141_RS06085 or SK141_RS06200 or SK141_RS01115

172. L-alanine transaminase (ALATA_L), EC 2.6.1.2
   2-Oxoglutarate + L-Alanine <-> L-Glutamate + Pyruvate  (cytosol)

173. UDPAATGAL synthase (UDPAATGALS)
   L-Glutamate + UDP-4-keto-6-deoxy-D-glucosamine -> 2-Oxoglutarate + UDP-2-acetamido-4-amino-2,4,6-trideoxy-alpha-D-galactose  (cytosol)
   Genes: SK141_RS06930

174. UDPAATGALUDCPPs synthase (UDPAATGALUDCPPS)
   Undecaprenyl phosphate + UDP-2-acetamido-4-amino-2,4,6-trideoxy-alpha-D-galactose -> AATGal-PP-lipid + UMP  (cytosol)
   Genes: SK141_RS06935

175. GALUDPAATGALUDCPPs synthase (GALUDPAATGALUDCPPS)
   AATGal-PP-lipid + UDPgalactose -> Glc-AATGal-PP-undecaprenol + H+ + UDP  (cytosol)
   Genes: SK141_RS08990

176. ribgaludpaatgaludcpp synthase (RIBGALUDPAATGALUDCPPS)
   CDPribitol + Glc-AATGal-PP-undecaprenol -> CMP + H+ + (Rib-ol)-P-Glc-AATGal-PP-undecaprenol  (cytosol)
   Genes: SK141_RS02690

177. UDPACGALRIBGALUDPAATGAL synthase (UDPACGALRIBGALUDPAATGALS)
   (Rib-ol)-P-Glc-AATGal-PP-undecaprenol + UDP-N-acetyl-D-galactosamine -> GalNAc-(Rib-ol)-P-Glc-AATGal-PP-undecaprenol + H+ + UDP  (cytosol)

178. TA subunitunit synthase (TAUNITS)
   GalNAc-(Rib-ol)-P-Glc-AATGal-PP-undecaprenol + 2 CDPcholine -> 2 CMP + teichoic acid single unit  (cytosol)
   Genes: SK141_RS02700

179. Pyruvate formate lyase (PFL), EC 2.3.1.54
   CoA + Pyruvate <-> Acetyl-CoA + Formate  (cytosol)
   Genes: SK141_RS08070

180. Acetyl-CoA carboxylase (ACCOAC), EC 6.4.1.2
   Acetyl-CoA + ATP + Bicarbonate -> ADP + H+ + Malonyl CoA + Phosphate  (cytosol)
   Genes: SK141_RS07795 and SK141_RS07800

181. Acetyl-CoA C-acetyltransferase (ACACT1r), EC 2.3.1.9
   2 Acetyl-CoA <-> Acetoacetyl-CoA + CoA  (cytosol)
   Genes: SK141_RS09355

182. Serine O-acetyltransferase (SERAT), EC 2.3.1.30
   Acetyl-CoA + L-Serine <-> O-Acetyl-L-serine + CoA  (cytosol)
   Genes: SK141_RS07490

183. Cysteine synthase (CYSS), EC 2.5.1.47, 2.5.1.65
   O-Acetyl-L-serine + Hydrogen sulfide -> Acetate + L-Cysteine + H+  (cytosol)
   Genes: SK141_RS09385

184. N-acetyl-L,L-diaminopimelate deacetylase (DAPDA), EC 3.5.1.47
   H2O + N6-Acetyl-LL-2,6-diaminoheptanedioate <-> LL-2,6-Diaminoheptanedioate + Acetate  (cytosol)
   Genes: SK141_RS08340 or SK141_RS00570

185. Diaminopimelate epimerase (DAPE), EC 5.1.1.7
   LL-2,6-Diaminoheptanedioate <-> Meso-2,6-Diaminoheptanedioate  (cytosol)

186. Diaminopimelate decarboxylase (DAPDC), EC 4.1.1.20
   Meso-2,6-Diaminoheptanedioate + H+ -> CO2 + L-Lysine  (cytosol)
   Genes: SK141_RS01185

187. UDP N acetylmuramoyl L alanyl D glutamate lysine synthetase alpha glutamate (UAAGLS1_1)
   ATP + L-Lysine + UDP-N-acetylmuramoyl-L-alanyl-D-glutamate -> ADP + 2 H+ + Phosphate + UDP-N-acetylmuramoyl-L-alanyl-D-glutamyl-L-lysine  (cytosol)
   Genes: SK141_RS06105

188. UDP N acetylmuramoyl L alanyl D glutamyl L lysyl D alanyl D alanine synthetase alpha glutamate (UGLDDS1), EC 6.3.2.10
   D-Alanyl-D-alanine + ATP + UDP-N-acetylmuramoyl-L-alanyl-D-glutamyl-L-lysine -> ADP + Phosphate + UDP-N-acetylmuramoyl-L-alanyl-D-glutamyl-L-lysyl-D-alanyl-D-alanine  (cytosol)
   Genes: SK141_RS06520

189. O acetylhomoserine  thiol  lyase (AHSERL2), EC 2.5.1.49
   O Acetyl L homoserine + Hydrogen sulfide <-> Acetate + H+ + L-Homocysteine  (cytosol)
   Genes: SK141_RS03375

190. N-acetylglucosamine-6-phosphate deacetylase (AGDC), EC 3.5.1.25
   N-Acetyl-D-glucosamine 6-phosphate + H2O <-> Acetate + D-Glucosamine 6-phosphate  (cytosol)
   Genes: SK141_RS00780

191. Acetate kinase (ACKr), EC 2.7.2.1, 2.7.2.15
   Acetate + ATP <-> Acetyl phosphate + ADP  (cytosol)
   Genes: SK141_RS00835

192. Phosphotransacetylase (PTAr), EC 2.3.1.8
   Acetyl-CoA + Phosphate <-> Acetyl phosphate + CoA  (cytosol)
   Genes: SK141_RS04020

193. Phosphoglucosamine mutase (PGAMT), EC 5.4.2.10
   D-Glucosamine 1-phosphate <-> D-Glucosamine 6-phosphate  (cytosol)
   Genes: SK141_RS06275

194. O-succinylhomoserine lyase (L-cysteine) (SHSL1), EC 2.5.1.48
   L-Cysteine + O-Succinyl-L-homoserine -> L-Cystathionine + H+ + Succinate  (cytosol)
   Genes: SK141_RS03375

195. Cystathionine g lyase (CYSTGL), EC 4.4.1.1
   L-Cystathionine + H2O -> 2-Oxobutanoate + L-Cysteine + Ammonium  (cytosol)
   Genes: SK141_RS05945

196. 2-aceto-2-hydroxybutanoate synthase (ACHBS), EC 2.2.1.6
   2-Oxobutanoate + H+ + Pyruvate -> (S)-2-Aceto-2-hydroxybutanoate + CO2  (cytosol)
   Genes: SK141_RS08120 and SK141_RS08125

197. Ketol-acid reductoisomerase (2-Acetolactate) (KARA2), EC 1.1.1.86
   (S)-2-Aceto-2-hydroxybutanoate + H+ + NADPH -> (R)-2,3-Dihydroxy-3-methylpentanoate + NADP+  (cytosol)
   Genes: SK141_RS08115

198. Dihydroxy-acid dehydratase (2,3-dihydroxy-3-methylpentanoate) (DHAD2), EC 4.2.1.9
   (R)-2,3-Dihydroxy-3-methylpentanoate -> (S)-3-Methyl-2-oxopentanoate + H2O  (cytosol)
   Genes: SK141_RS00445

199. Metb1 (rev) (METB1), EC 2.5.1.48
   O Acetyl L homoserine + L-Cysteine -> Acetate + L-Cystathionine + H+  (cytosol)
   Genes: SK141_RS03375

200. Cystathionine b-lyase (CYSTL), EC 4.4.1.8
   L-Cystathionine + H2O -> L-Homocysteine + Ammonium + Pyruvate  (cytosol)
   Genes: SK141_RS05945

201. Acetolactate synthase (ACLS), EC 2.2.1.6
   H+ + 2 Pyruvate -> (S)-2-Acetolactate + CO2  (cytosol)
   Genes: SK141_RS08120 and SK141_RS08125

202. Ketol-acid reductoisomerase (2,3-dihydroxy-3-methylbutanoate) (KARA1), EC 1.1.1.383, 1.1.1.86
   (S)-2-Acetolactate + H+ + NADPH -> (R)-2,3-Dihydroxy-3-methylbutanoate + NADP+  (cytosol)
   Genes: SK141_RS08115

203. Dihydroxy-acid dehydratase (2,3-dihydroxy-3-methylbutanoate) (DHAD1), EC 4.2.1.9
   (R)-2,3-Dihydroxy-3-methylbutanoate -> 3-Methyl-2-oxobutanoate + H2O  (cytosol)
   Genes: SK141_RS00445

204. Acetolactate decarboxylase (ACLDC), EC 4.1.1.5
   (S)-2-Acetolactate + H+ -> R Acetoin + CO2  (cytosol)
   Genes: SK141_RS02580

205. Acetoin dehydrogenase (ACTD2)
   R Acetoin + CoA + NAD+ -> Acetaldehyde + Acetyl-CoA + H+ + NADH  (cytosol)
   Genes: SK141_RS04235 and SK141_RS04240 and SK141_RS04245 and SK141_RS04250

206. Glucosamine-1-phosphate N-acetyltransferase (G1PACT), EC 2.3.1.157, 2.3.1.4
   Acetyl-CoA + D-Glucosamine 1-phosphate -> N-Acetyl-D-glucosamine 1-phosphate + CoA + H+  (cytosol)
   Genes: SK141_RS04815

207. UDP-N-acetylglucosamine diphosphorylase (UAGDP), EC 2.7.7.23
   N-Acetyl-D-glucosamine 1-phosphate + H+ + UTP -> Diphosphate + UDP-N-acetyl-D-glucosamine  (cytosol)
   Genes: SK141_RS04815

208. UDP-N-acetylglucosamine 1-carboxyvinyltransferase (UAGCVT), EC 2.5.1.7
   Phosphoenolpyruvate + UDP-N-acetyl-D-glucosamine -> Phosphate + UDP-N-acetyl-3-O-(1-carboxyvinyl)-D-glucosamine  (cytosol)
   Genes: SK141_RS04995 or SK141_RS01235

209. UDP-N-acetylenolpyruvoylglucosamine reductase (UAPGR), EC 1.3.1.98
   H+ + NADPH + UDP-N-acetyl-3-O-(1-carboxyvinyl)-D-glucosamine -> NADP+ + UDP-N-acetylmuramate  (cytosol)
   Genes: SK141_RS02590

210. UDP-N-acetylmuramoyl-L-alanine synthetase (UAMAS), EC 6.3.2.8
   L-Alanine + ATP + UDP-N-acetylmuramate -> ADP + H+ + Phosphate + UDP-N-acetylmuramoyl-L-alanine  (cytosol)
   Genes: SK141_RS06070

211. UDP-N-acetylmuramoyl-L-alanyl-D-glutamate synthetase (UAMAGS), EC 6.3.2.9
   ATP + D-Glutamate + UDP-N-acetylmuramoyl-L-alanine -> ADP + H+ + Phosphate + UDP-N-acetylmuramoyl-L-alanyl-D-glutamate  (cytosol)
   Genes: SK141_RS02060

212. UDP-N-acetylglucosamine 2-epimerase (UAG2E), EC 5.1.3.14
   UDP-N-acetyl-D-glucosamine <-> UDP-N-acetyl-D-mannosamine  (cytosol)
   Genes: SK141_RS06170

213. UDP-N-acetyl-D-glucosamine 2-epimerase (Hydrolysis) (UAG2EMA), EC 3.2.1.183, 5.1.3.14, 5.1.3.7
   H2O + UDP-N-acetyl-D-glucosamine <-> N-Acetyl-D-mannosamine + H+ + UDP  (cytosol)
   Genes: SK141_RS06170

214. N-acetyl-D-mannosamine kinase (AMANK), EC 2.7.1.60
   N-Acetyl-D-mannosamine + ATP -> N-Acetyl-D-mannosamine 6-phosphate + ADP + H+  (cytosol)
   Genes: SK141_RS09060 or SK141_RS06555

215. N-acetylmannosamine 6-phosphate epimerase (AMANAPEr), EC 5.1.3.9
   N-Acetyl-D-mannosamine 6-phosphate <-> N-Acetyl-D-glucosamine 6-phosphate  (cytosol)
   Genes: SK141_RS06590

216. UDP-N-acetylglucosamine 4-epimerase (UAG4Ei), EC 5.1.3.2, 5.1.3.7
   UDP-N-acetyl-D-glucosamine -> UDP-N-acetyl-D-galactosamine  (cytosol)
   Genes: SK141_RS06355

217. UDPDEACGALs synthase (UDPDEACGALS)
   UDP-N-acetyl-D-glucosamine -> H2O + UDP-4-keto-6-deoxy-D-glucosamine  (cytosol)
   Genes: SK141_RS08985

218. Maltose O-acetyltransferase (MALTATr), EC 2.3.1.79
   Acetyl-CoA + Maltose -> Acetyl-maltose + CoA  (cytosol)
   Genes: SK141_RS00360

219. L-2,3,4,5-tetrahydrodipicolinate N2-acetyltransferase (THPAT), EC 2.3.1.-, 2.3.1.89
   Acetyl-CoA + H2O + 2,3,4,5-Tetrahydrodipicolinate -> CoA + N-Acetyl-L-2-amino-6-oxopimelate  (cytosol)
   Genes: SK141_RS00565

220. Pyruvate Oxidase (2) (POX2)
   H2O + H+ + 1.5 O2 + Phosphate + Pyruvate -> Acetyl phosphate + CO2 + 2 Hydrogen peroxide  (cytosol)
   Genes: SK141_RS02165

221. L-lactate dehydrogenase (LDH_L), EC 1.1.1.27
   L-Lactate + NAD+ <-> H+ + NADH + Pyruvate  (cytosol)
   Genes: SK141_RS03355

222. 4-hydroxy-tetrahydrodipicolinate synthase (H4THDPS)
   L-Aspartate 4-semialdehyde + Pyruvate -> (2S,4S)-4-Hydroxy-2,3,4,5-tetrahydrodipicolinate + H2O + H+  (cytosol)
   Genes: SK141_RS04570

223. 4-hydroxy-tetrahydrodipicolinate reductase (H4THDPR)
   (2S,4S)-4-Hydroxy-2,3,4,5-tetrahydrodipicolinate + H+ + NADPH -> H2O + NADP+ + 2,3,4,5-Tetrahydrodipicolinate  (cytosol)
   Genes: SK141_RS06260

224. Pyruvate dehydrogenase (PDH), EC 1.2.1, 1.2.1.51, 1.2.4.1
   CoA + NAD+ + Pyruvate -> Acetyl-CoA + CO2 + NADH  (cytosol)
   Genes: SK141_RS04235 and SK141_RS04240 and SK141_RS04245 and SK141_RS04250

225. Phosphopantothenate-cysteine ligase (PPNCL2), EC 6.3.2.5
   D-4'-Phosphopantothenate + CTP + L-Cysteine -> N-((R)-4-Phosphopantothenoyl)-L-cysteine + CMP + H+ + Diphosphate  (cytosol)
   Genes: SK141_RS03945

226. Phosphopantothenoylcysteine decarboxylase (PPCDC), EC 4.1.1.36
   N-((R)-4-Phosphopantothenoyl)-L-cysteine + H+ -> CO2 + Pantetheine 4'-phosphate  (cytosol)
   Genes: SK141_RS03940

227. Pantetheine-phosphate adenylyltransferase (PTPATi), EC 2.7.7.3
   ATP + H+ + Pantetheine 4'-phosphate -> Dephospho-CoA + Diphosphate  (cytosol)
   Genes: SK141_RS01225

228. Dephospho-CoA kinase (DPCOAK), EC 2.7.1.24
   ATP + Dephospho-CoA -> ADP + CoA + H+  (cytosol)
   Genes: SK141_RS05150

229. Cysteine Desulfhydrase (CYSDS), EC 4.4.1.1, 4.4.1.28, 4.4.1.8
   L-Cysteine + H2O -> Hydrogen sulfide + Ammonium + Pyruvate  (cytosol)
   Genes: SK141_RS05945

230. O succinylhomoserine lyase  H2S (SHSL2), EC 2.5.1.-, 2.5.1.48
   Hydrogen sulfide + O-Succinyl-L-homoserine -> H+ + L-Homocysteine + Succinate  (cytosol)
   Genes: SK141_RS03375

231. Succinate dehydrogenase (SUCD1), EC 1.3.5.1
   FAD + Succinate <-> FADH2 + Fumarate  (cytosol)
   Genes: SK141_RS08400 or SK141_RS08405 or SK141_RS05870 or SK141_RS05875

232. Argininosuccinate lyase (ARGSL), EC 4.3.2.1
   N(omega)-(L-Arginino)succinate <-> L-Arginine + Fumarate  (cytosol)
   Genes: SK141_RS08925

233. Arginine decarboxylase (ARGDC), EC 4.1.1.19
   L-Arginine + H+ -> Agmatine + CO2  (cytosol)
   Genes: SK141_RS04405

234. Agmatine deiminase (AGDI_1)
   Agmatine + H2O -> N-Carbamoylputrescine + Ammonium  (cytosol)
   Genes: SK141_RS04385

235. N-carbamoylputrescine amidase (CMPA_1)
   N-Carbamoylputrescine + H2O + 2 H+ -> CO2 + Ammonium + Putrescine  (cytosol)
   Genes: SK141_RS04380

236. Spermidine synthase (SPMS), EC 2.5.1.16
   S-Adenosylmethioninamine + Putrescine -> 5-Methylthioadenosine + H+ + Spermidine  (cytosol)
   Genes: SK141_RS04400

237. Methylthioadenosine nucleosidase (MTAN), EC 3.2.2.16, 3.2.2.9
   5-Methylthioadenosine + H2O -> 5-Methylthio-D-ribose + Adenine  (cytosol)
   Genes: SK141_RS04800

238. Adenine phosphoribosyltransferase (ADPT), EC 2.4.2.7, 2.4.2.8
   Adenine + 5-Phospho-alpha-D-ribose 1-diphosphate -> AMP + Diphosphate  (cytosol)
   Genes: SK141_RS00045 or SK141_RS01840

239. Spermine synthase (SPRMS), EC 2.5.1.16, 2.5.1.22
   S-Adenosylmethioninamine + Spermidine -> 5-Methylthioadenosine + H+ + Spermine  (cytosol)
   Genes: SK141_RS04400

240. Fumarate dependent DHORD (DHORDfum), EC 1.3.98.1
   (S)-Dihydroorotate + Fumarate -> Orotate + Succinate  (cytosol)
   Genes: (SK141_RS03020 or SK141_RS05290) and SK141_RS05295

241. Orotate phosphoribosyltransferase (ORPT), EC 2.4.2.10
   Orotidine 5'-phosphate + Diphosphate <-> Orotate + 5-Phospho-alpha-D-ribose 1-diphosphate  (cytosol)
   Genes: SK141_RS02080

242. NAPRTase (rev) (NAPRT), EC 2.4.2.11
   H+ + Nicotinate + 5-Phospho-alpha-D-ribose 1-diphosphate <-> Nicotinate D-ribonucleotide + Diphosphate  (cytosol)
   Genes: SK141_RS06025

243. Nicotinate-nucleotide adenylyltransferase (NNATr), EC 2.7.7.1, 2.7.7.18
   ATP + H+ + Nicotinate D-ribonucleotide -> Deamino-NAD+ + Diphosphate  (cytosol)
   Genes: SK141_RS09190

244. NAD synthase (nh3) (NADS1), EC 6.3.1.5, 6.3.5.1
   ATP + Deamino-NAD+ + Ammonium -> AMP + H+ + NAD+ + Diphosphate  (cytosol)
   Genes: SK141_RS06020

245. Anthranilate phosphoribosyltransferase (ANPRT), EC 2.4.2.18
   Anthranilate + 5-Phospho-alpha-D-ribose 1-diphosphate -> Diphosphate + N-(5-Phospho-D-ribosyl)anthranilate  (cytosol)
   Genes: SK141_RS06905

246. Phosphoribosylanthranilate isomerase (irreversible) (PRAIi), EC 5.3.1.24
   N-(5-Phospho-D-ribosyl)anthranilate <-> 1-(2-Carboxyphenylamino)-1-deoxy-D-ribulose 5-phosphate  (cytosol)
   Genes: SK141_RS04480 or SK141_RS06895

247. Indole-3-glycerol-phosphate synthase (IGPS), EC 4.1.1.48
   1-(2-Carboxyphenylamino)-1-deoxy-D-ribulose 5-phosphate + H+ -> C'-(3-Indolyl)-glycerol 3-phosphate + CO2 + H2O  (cytosol)
   Genes: SK141_RS06900

248. Tryptophan synthase (indoleglycerol phosphate) (TRPS1), EC 4.2.1.20
   C'-(3-Indolyl)-glycerol 3-phosphate + L-Serine -> Glyceraldehyde 3-phosphate + H2O + L-Tryptophan  (cytosol)
   Genes: SK141_RS06885 and (SK141_RS06890 or SK141_RS06925)

249. Pyridoxal 5-phosphate synthase (PYDXS), EC 4.3.3.6
   Glyceraldehyde 3-phosphate + L-Glutamine + D-Ribulose 5-phosphate -> L-Glutamate + 3 H2O + H+ + Phosphate + Pyridoxal 5'-phosphate  (cytosol)
   Genes: SK141_RS05850 and SK141_RS05855

250. Transketolase (TKT1), EC 2.2.1.1
   Alpha-D-Ribose 5-phosphate + D-Xylulose 5-phosphate <-> Glyceraldehyde 3-phosphate + Sedoheptulose 7-phosphate  (cytosol)
   Genes: SK141_RS00860

251. Transketolase (TKT2), EC 2.2.1.1
   D-Erythrose 4-phosphate + D-Xylulose 5-phosphate <-> D-Fructose 6-phosphate + Glyceraldehyde 3-phosphate  (cytosol)
   Genes: SK141_RS00860

252. Glucose-6-phosphate isomerase (PGI), EC 5.3.1.9
   D-Glucose 6-phosphate <-> D-Fructose 6-phosphate  (cytosol)
   Genes: SK141_RS00635

253. Allulose 6 epimerase (ALLULEP)
   Allulose 6-phosphate <-> D-Fructose 6-phosphate  (cytosol)

254. Glyceraldehyde-3-phosphate dehydrogenase (GAPD), EC 1.2.1.12, 1.2.1.59
   Glyceraldehyde 3-phosphate + NAD+ + Phosphate <-> 3-Phospho-D-glyceroyl phosphate + H+ + NADH  (cytosol)
   Genes: SK141_RS00905

255. Phosphoglycerate kinase (PGK), EC 2.7.2.3
   3-Phospho-D-glycerate + ATP <-> 3-Phospho-D-glyceroyl phosphate + ADP  (cytosol)
   Genes: SK141_RS01515

256. D-glyceraldehyde 3-phosphate:NADP+ oxidoreductase (G3POR)
   Glyceraldehyde 3-phosphate + H2O + NADP+ -> 3-Phospho-D-glycerate + 2 H+ + NADPH  (cytosol)
   Genes: SK141_RS04090

257. Phosphoglycerate mutase (PGM), EC 5.4.2.1, 5.4.2.11, 5.4.2.12
   D-Glycerate 2-phosphate <-> 3-Phospho-D-glycerate  (cytosol)
   Genes: SK141_RS06430

258. Phosphofructokinase (s7p) (PFK_3), EC 2.7.1, 2.7.1.11
   ATP + Sedoheptulose 7-phosphate -> ADP + H+ + Sedoheptulose 1,7-bisphosphate  (cytosol)
   Genes: SK141_RS05005

259. Glutamine phosphoribosyldiphosphate amidotransferase (GLUPRT), EC 2.4.2.14
   L-Glutamine + H2O + 5-Phospho-alpha-D-ribose 1-diphosphate -> L-Glutamate + Diphosphate + 5-Phospho-beta-D-ribosylamine  (cytosol)
   Genes: SK141_RS00220

260. Phosphoribosylglycinamide synthase (PRAGSr), EC 6.3.4.13
   ATP + Glycine + 5-Phospho-beta-D-ribosylamine -> ADP + N1-(5-Phospho-D-ribosyl)glycinamide + H+ + Phosphate  (cytosol)
   Genes: SK141_RS00245

261. Xanthine phosphoribosyltransferase (XPPT), EC 2.4.2.22, 2.4.2.8
   5-Phospho-alpha-D-ribose 1-diphosphate + Xanthine -> Diphosphate + Xanthosine 5'-phosphate  (cytosol)
   Genes: SK141_RS00045

262. 5'-nucleotidase (XMP) (NTD10), EC 3.1.3.5
   H2O + Xanthosine 5'-phosphate -> Phosphate + Xanthosine  (cytosol)
   Genes: SK141_RS09110

263. Purine-nucleoside phosphorylase (Xanthosine) (PUNP7), EC 2.4.2.-, 2.4.2.1
   Phosphate + Xanthosine <-> Alpha-D-Ribose 1-phosphate + Xanthine  (cytosol)
   Genes: SK141_RS05185 or SK141_RS05190

264. Purine-nucleoside phosphorylase (Inosine) (PUNP5), EC 2.4.2.1, 2.4.2.15
   Inosine + Phosphate <-> Hypoxanthine + Alpha-D-Ribose 1-phosphate  (cytosol)
   Genes: SK141_RS05185 or SK141_RS05190

265. Hypoxanthine phosphoribosyltransferase (Hypoxanthine) (HXPRT), EC 2.4.2.8
   Hypoxanthine + 5-Phospho-alpha-D-ribose 1-diphosphate -> IMP + Diphosphate  (cytosol)
   Genes: SK141_RS00045

266. Adenylosuccinate synthase (ADSS), EC 6.3.4.4
   L-Aspartate + GTP + IMP -> N6-(1,2-Dicarboxyethyl)-AMP + GDP + 2 H+ + Phosphate  (cytosol)
   Genes: SK141_RS00100

267. Adenylsuccinate lyase (ADSL1r), EC 4.3.2.2
   N6-(1,2-Dicarboxyethyl)-AMP -> AMP + Fumarate  (cytosol)
   Genes: SK141_RS00265

268. 5'-nucleotidase (IMP) (NTD11), EC 3.1.3.5, 3.1.3.99
   H2O + IMP -> Inosine + Phosphate  (cytosol)
   Genes: SK141_RS09110

269. Phosphopentomutase (PPM), EC 5.4.2, 5.4.2.2, 5.4.2.7
   Alpha-D-Ribose 1-phosphate <-> Alpha-D-Ribose 5-phosphate  (cytosol)
   Genes: SK141_RS05200 or SK141_RS04055

270. YUMP synthetase (YUMPS)
   Alpha-D-Ribose 5-phosphate + Uracil <-> H2O + Pseudouridine 5 phosphate  (cytosol)
   Genes: SK141_RS01880 or SK141_RS02045 or SK141_RS03390 or SK141_RS05435 or SK141_RS01005 or SK141_RS01470